Biotin biosynthesis in Picosynechococcus sp. (strain ATCC 27264 / PCC 7002 / PR-6) (Agmenellum quadruplicatum)

Class: Cofactor biosynthesis

Member: Putative 8-amino-7-oxononanoate synthase, gene bioF (SYNPCC7002_A1281), UniProt B1XL23, EC 2.3.1.47
  6-carboxyhexanoyl-[ACP] + L-alanine + H(+) = (8S)-8-amino-7-oxononanoate + holo-[ACP] + CO2 [RHEA:42288]
  Cofactors: pyridoxal 5'-phosphate
  Function: Catalyzes the decarboxylative condensation of pimeloyl-[acyl-carrier protein] and L-alanine to produce 8-amino-7-oxononanoate (AON), [acyl-carrier protein], and carbon dioxide.

Sub-pathway: biotin from 7,8-diaminononanoate
Step 2 of 2: Biotin synthase, gene bioB (SYNPCC7002_A0309), UniProt B1XNE1, EC 2.8.1.6
  (4R,5S)-dethiobiotin + (sulfur carrier)-SH + 2 reduced [2Fe-2S]-[ferredoxin] + 2 S-adenosyl-L-methionine = (sulfur carrier)-H + biotin + 2 5'-deoxyadenosine + 2 L-methionine + 2 oxidized [2Fe-2S]-[ferredoxin] [RHEA:22060]
  Cofactors: [4Fe-4S] cluster, [2Fe-2S] cluster
  Function: Catalyzes the conversion of dethiobiotin (DTB) to biotin by the insertion of a sulfur atom into dethiobiotin via a radical-based mechanism.
  Evidence for the pathway: by sequence model
